dTDP-4-dehydro-6-deoxy-D-glucose transaminase (Lipopolysaccharide biosynthesis protein rffA, rffA, UniProt P27833)

Organism: Escherichia coli K-12
Cofactors: Pyridoxal 5'-phosphate
EC: 2.6.1.59
Copies in the complex: 4

Function:
Involved in catalytic activity. Involved in ECA elongation.

Reactions catalysed:
L-Glutamic acid + dTDP-4-dehydro-6-deoxy-D-glucose => Oxoglutaric acid +  dTDP-thomosamine
dTDP-4-dehydro-6-deoxy-D-glucose + L-Glutamic acid => Oxoglutaric acid + dTDP-D-Fucosamine